Organism: Homo sapiens

Complexes listed under this subunit:
1. NTNG2, [this subunit] [PDB; PDB:3zyi]

Subunit: LRRC4